Caption: Revised causal pathway diagrams (CPDs) for LINC (Leveraging Informatics for MASLD Care) intervention adapted for future implementation in primary care setting. Figure a is for electronic medical record-integrated clinical decision support and reminder, Figure b clinical champion, and Figure c provider education. Black represents the components unchanged from the CPDs developed from implementation in the weight management context. Red represents changes made based on anticipated shifts in factors in the primary care context from qualitative interviews, construction of CPDs, and review by collaborators. Gray indicates components that are no longer relevant due need to significantly change the clinical decision support strategy. The distal outcome is adoption of MASLD risk stratification, defined as ordering of vibration-controlled transient elastography (VCTE) or hepatology referral. See Fig. 1 for key regarding causal pathway diagrams depictions
Paper: Failing to succeed: advancing mechanistic understanding of implementation strategies through retrospective and prospective use of causal pathway diagrams. Kirsten Austad, et al. Implement Sci Commun. 2026;7(NA). PMC12911270, F4
Pathway figure: Revised causal pathway diagrams (CPDs) for LINC (Leveraging Informatics for MASLD Care) intervention adapted for future implementation in primary care setting
